# References for The L-Alanine Exporter (AlaE) Family (TC 2.A.104)

Hori, H., H. Yoneyama, R. Tobe, T. Ando, E. Isogai, and R. Katsumata. (2011). Inducible L-alanine exporter encoded by the novel gene ygaW (alaE) in Escherichia coli. Appl. Environ. Microbiol. 77: 4027-4034.
Ihara, K., S. Kim, T. Ando, and H. Yoneyama. (2022). Importance of transmembrane helix 4 of l-alanine exporter AlaE in oligomer formation and substrate export activity in. Microbiology (Reading) 168:.
Kim, S., K. Ihara, S. Katsube, T. Ando, E. Isogai, and H. Yoneyama. (2016). Impact of charged amino acid substitution in the transmembrane domain of L-alanine exporter, AlaE, of Escherichia coli on the L-alanine export. Arch. Microbiol. [Epub: Ahead of Print]